Organism: Arabidopsis thaliana
Source: AGRIS AtRegNet

Activated targets (5):
- MYB83 (AT3G08500), myb domain protein 83: direct, McCarthy et al. 2009, PMID 19808805
- KNAT7 (AT1G62990), homeobox knotted-like protein: direct, Zhong et al. 2008, PMID 18952777
- AtMYB103 (AT1G63910), myb domain protein 103: direct, Zhong et al. 2008, PMID 18952777
- MYB46 (AT5G12870), myb domain protein 46: direct, Zhong et al. 2008, PMID 18952777
- NAC010 (AT1G28470), NAC domain containing protein 10: indirect, Zhong et al. 2008, PMID 18952777

Regulon: NST1 regulon
Regulator gene: AT2G46770, NAC (No Apical Meristem) domain transcriptional regulator superfamily protein
